# 3-(indol-3-yl)acryloyl-CoA:(R)-3-(indol-3-yl)lactate CoA-transferase
KEGG reaction R12493

## Equation
3-(Indol-3-yl)acryloyl-CoA + (R)-(Indol-3-yl)lactate <=> 3-Indoleacrylate + (R)-3-(Indol-3-yl)lactoyl-CoA

## Compounds
3-Indoleacrylate (C21283, C11H9NO2)
(R)-(Indol-3-yl)lactate (C22006, C11H11NO3)
(R)-3-(Indol-3-yl)lactoyl-CoA (C22206, C32H45N8O18P3S)
3-(Indol-3-yl)acryloyl-CoA (C22207, C32H43N8O17P3S)

## Substrate-product pairs
3-Indoleacrylate / 3-(Indol-3-yl)acryloyl-CoA (RC00131)
(R)-(Indol-3-yl)lactate / (R)-3-(Indol-3-yl)lactoyl-CoA (RC00137)

## Enzymes
3-(aryl)acryloyl-CoA:(R)-3-(aryl)lactate CoA-transferase (EC 2.8.3.17)
